MNXR137295: Phospholipid:diacylglycerol acyltransferase

Reaction: Lecithin (MNXM1107699) + 1,2-Diacyl-sn-glycerol (MNXM738571) = glycerophosphatidylcholine (MNXM6279) + CoA (MNXM727276)
Not balanced or not checked.
Compounds:
- Lecithin (MNXM1107699; seedM:cpd11624), C10H18NO8P*2, charge 0, SMILES [*]C(=O)OCC(COP(=O)([O-])OCC[N+](C)(C)C)OC([*])=O
- 1,2-Diacyl-sn-glycerol (MNXM738571; seedM:cpd11423), C5H6O5*2, charge 0, SMILES [*]C(=O)OCC(CO)OC([*])=O
- glycerophosphatidylcholine (MNXM6279; seedM:cpd16806)
- CoA (MNXM727276; chebi:57287), C21H32N7O16P3S, charge -4, SMILES CC(C)(COP(=O)([O-])OP(=O)([O-])OC[C@H]1O[C@@H](N2C=NC3=C2N=CN=C3N)[C@H](O)[C@@H]1OP(=O)([O-])[O-])[C@@H](O)C(=O)NCCC(=O)NCCS

The same reaction in each source database:
- ModelSEED rxn13025 (Phospholipid:diacylglycerol acyltransferase; LRO1): 1,2-Diacyl-sn-glycerol + Lecithin = CoA + glycerophosphatidylcholine
